MNXR106483: diphosphate:oxaloacetate carboxy-lyase (transphosphorylating;phosphoenolpyruvate-forming)

Reaction: diphosphate + oxaloacetate = CO2 + phosphoenolpyruvate + phosphate
Mass and charge balanced.
Compounds:
- diphosphate (MNXM11; chebi:33019), HO7P2, charge -3, SMILES [H]OP(=O)([O-])OP(=O)([O-])[O-]
- oxaloacetate (MNXM46; chebi:16452), C4H2O5, charge -2, SMILES O=C([O-])CC(=O)C(=O)[O-]
- CO2 (MNXM13; chebi:16526), CO2, charge 0, SMILES O=C=O
- phosphoenolpyruvate (MNXM73; chebi:58702), C3H2O6P, charge -3, SMILES C=C(OP(=O)([O-])[O-])C(=O)[O-]
- phosphate (MNXM9; chebi:43474), HO4P, charge -2, SMILES [H]OP(=O)([O-])[O-]
EC numbers: 4.1.1.38 (phosphoenolpyruvate carboxykinase (diphosphate))

The same reaction in each source database:
- KEGG R00346 (diphosphate:oxaloacetate carboxy-lyase (transphosphorylating;phosphoenolpyruvate-forming); pyrophosphate:oxaloacetate carboxy-lyase (transphosphorylating)): Diphosphate + Oxaloacetate <=> Orthophosphate + Phosphoenolpyruvate + CO2
- MetaCyc 4.1.1.38-RXN: oxaloacetate + diphosphate <=> phosphate + CO2 + phosphoenolpyruvate
- Rhea 22356: oxaloacetate + diphosphate = phosphoenolpyruvate + CO2 + phosphate
- ModelSEED rxn00252 (diphosphate:oxaloacetate carboxy-lyase (transphosphorylating;phosphoenolpyruvate-forming); PEP carboxykinase; PEP carboxylase; PEP carboxyphosphotransferase; PEPCTrP; Phosphoenolpyruvate carboxykinase (pyrophosphate); Pyrophosphate:oxaloacetate carboxy-lyase (transphosphorylating); R00346; diphosphate:oxaloacetate carboxy-lyase (transphosphorylating); diphosphate:oxaloacetate carboxy-lyase (transphosphorylating, phosphoenolpyruvate-forming); phosphoenolpyruvate carboxykinase; phosphoenolpyruvate carboxykinase (diphosphate); phosphoenolpyruvate carboxylase; phosphoenolpyruvate carboxylase (pyrophosphate); phosphoenolpyruvate carboxyphosphotransferase; phosphoenolpyruvate carboxytransphosphorylase; phosphoenolpyruvic carboxykinase; phosphoenolpyruvic carboxykinase (pyrophosphate); phosphoenolpyruvic carboxylase; phosphoenolpyruvic carboxylase (pyrophosphate); phosphoenolpyruvic carboxytransphosphorylase; phosphopyruvate carboxykinase; phosphopyruvate carboxykinase (pyrophosphate); phosphopyruvate carboxylase; phosphopyruvate carboxylase (pyrophosphate)): PPi + Oxaloacetate = Phosphate + CO2 + Phosphoenolpyruvate
- ModelSEED rxn32297 (Phosphoenolpyruvate carboxykinase (pyrophosphate); PEP carboxykinase; PEP carboxylase; PEP carboxyphosphotransferase; PEPCTrP; Pyrophosphate:oxaloacetate carboxy-lyase (transphosphorylating); diphosphate:oxaloacetate carboxy-lyase (transphosphorylating); diphosphate:oxaloacetate carboxy-lyase (transphosphorylating, phosphoenolpyruvate-forming); diphosphate:oxaloacetate carboxy-lyase (transphosphorylating;phosphoenolpyruvate-forming); phosphoenolpyruvate carboxykinase; phosphoenolpyruvate carboxykinase (diphosphate); phosphoenolpyruvate carboxylase; phosphoenolpyruvate carboxylase (pyrophosphate); phosphoenolpyruvate carboxyphosphotransferase; phosphoenolpyruvate carboxytransphosphorylase; phosphoenolpyruvic carboxykinase; phosphoenolpyruvic carboxykinase (pyrophosphate); phosphoenolpyruvic carboxylase; phosphoenolpyruvic carboxylase (pyrophosphate); phosphoenolpyruvic carboxytransphosphorylase; phosphopyruvate carboxykinase; phosphopyruvate carboxykinase (pyrophosphate); phosphopyruvate carboxylase; phosphopyruvate carboxylase (pyrophosphate); rxn111_v): PPi + Oxaloacetate = Phosphate + CO2 + Phosphoenolpyruvate
- ModelSEED rxn32299 (Phosphoenolpyruvate carboxykinase (pyrophosphate); PEP carboxykinase; PEP carboxylase; PEP carboxyphosphotransferase; PEPCTrP; Pyrophosphate:oxaloacetate carboxy-lyase (transphosphorylating); diphosphate:oxaloacetate carboxy-lyase (transphosphorylating); diphosphate:oxaloacetate carboxy-lyase (transphosphorylating, phosphoenolpyruvate-forming); diphosphate:oxaloacetate carboxy-lyase (transphosphorylating;phosphoenolpyruvate-forming); phosphoenolpyruvate carboxykinase; phosphoenolpyruvate carboxykinase (diphosphate); phosphoenolpyruvate carboxylase; phosphoenolpyruvate carboxylase (pyrophosphate); phosphoenolpyruvate carboxyphosphotransferase; phosphoenolpyruvate carboxytransphosphorylase; phosphoenolpyruvic carboxykinase; phosphoenolpyruvic carboxykinase (pyrophosphate); phosphoenolpyruvic carboxylase; phosphoenolpyruvic carboxylase (pyrophosphate); phosphoenolpyruvic carboxytransphosphorylase; phosphopyruvate carboxykinase; phosphopyruvate carboxykinase (pyrophosphate); phosphopyruvate carboxylase; phosphopyruvate carboxylase (pyrophosphate); rxn111_x): PPi + Oxaloacetate = Phosphate + CO2 + Phosphoenolpyruvate
- ModelSEED rxn32303 (Phosphoenolpyruvate carboxykinase (pyrophosphate); PEP carboxykinase; PEP carboxylase; PEP carboxyphosphotransferase; PEPCTrP; Pyrophosphate:oxaloacetate carboxy-lyase (transphosphorylating); diphosphate:oxaloacetate carboxy-lyase (transphosphorylating); diphosphate:oxaloacetate carboxy-lyase (transphosphorylating, phosphoenolpyruvate-forming); diphosphate:oxaloacetate carboxy-lyase (transphosphorylating;phosphoenolpyruvate-forming); phosphoenolpyruvate carboxykinase; phosphoenolpyruvate carboxykinase (diphosphate); phosphoenolpyruvate carboxylase; phosphoenolpyruvate carboxylase (pyrophosphate); phosphoenolpyruvate carboxyphosphotransferase; phosphoenolpyruvate carboxytransphosphorylase; phosphoenolpyruvic carboxykinase; phosphoenolpyruvic carboxykinase (pyrophosphate); phosphoenolpyruvic carboxylase; phosphoenolpyruvic carboxylase (pyrophosphate); phosphoenolpyruvic carboxytransphosphorylase; phosphopyruvate carboxykinase; phosphopyruvate carboxykinase (pyrophosphate); phosphopyruvate carboxylase; phosphopyruvate carboxylase (pyrophosphate); rxn111_r): PPi + Oxaloacetate = Phosphate + CO2 + Phosphoenolpyruvate
- VMH PPIOAACL: Diphosphate + Oxaloacetate => Carbon dioxide + hydrogenphosphate + Phosphoenolpyruvate
